PAK2: innate immunity interactions
Curated in InnateDB. Organism: Homo sapiens.

Cleavage reaction involving CASP3 and PAK2 (cleavage; CASP3 as enzyme, PAK2 as enzyme target). protease assay, PMID 9171063
Cleavage reaction involving GZMM and PAK2 (protein cleavage; GZMM as enzyme, PAK2 as enzyme target). protease assay, T cell, T-lymphocyte cell line, PMID 19103589
Complex of 3 interactors (physical association). anti bait coimmunoprecipitation, prostate cancer cell line, PMID 15908432
NCK1 physically interacts with PAK2 (physical interaction). anti bait coimmunoprecipitation, endothelial cell, umbilical vein, PMID 11278553
PAK2 physically interacts with SYK (physical interaction). anti tag coimmunoprecipitation, kidney, PMID 14673144
Phosphorylation of MYC by PAK2 (phosphorylation; PAK2 as enzyme, MYC as enzyme target). anti bait coimmunoprecipitation, PMID 14749374
Phosphorylation of NF2 by PAK2 (phosphorylation; PAK2 as enzyme, NF2 as enzyme target). protein kinase assay, PMID 11719502
Phosphorylation of MYLK by PAK2 (phosphorylation; PAK2 as enzyme, MYLK as enzyme target). protein kinase assay, PMID 10748018
Phosphorylation of CTTN by PAK2 (phosphorylation; PAK2 as enzyme, CTTN as enzyme target). protein kinase assay, platelet, PMID 12453877; protein kinase assay, PMID 18344974
Phosphorylation of PRL by PAK2 (phosphorylation; PRL as enzyme target, PAK2 as enzyme). protein kinase assay, PMID 11943200
Phosphorylation of PAK2 by PAK2 (phosphorylation; PAK2 as enzyme, PAK2 as enzyme target). protein kinase assay, prostate cancer cell line, PMID 15908432; protein kinase assay, platelet, PMID 12453877
Phosphorylation of ARHGEF6 by PAK2 (phosphorylation; ARHGEF6 as enzyme target, PAK2 as enzyme). protein kinase assay, PMID 17392278